Influence of canonical Wnt signals on the MAPK pathway
A review of crosstalk between MAPK and Wnt signals and its impact on cartilage regeneration. Ying Zhang, et al. Cell Tissue Res. ;358(3):633-649. PMC4234693, F3

Influence of canonical Wnt signals on the MAPK pathway. Wnt3a treatment activated the Raf-1-MEK-ERK cascade () and the JNK pathways (). Furthermore, Wnt3a activation of activator protein-1 (AP-1) was blocked by the inhibition of JNK with SP600125 and by the inhibition of AP-1 with N-acetyl-L-cysteine and nordihydroguaiaretic acid (). In C3H10T1/2 cells, AP-1 was activated by ERK1/2 (). In totipotent mouse F9 teratocarcinoma cells, canonical Wnt-β-catenin-JNK signaling was found to be activated by G-proteins, which propagated the signals downstream through Dishevelled (Dsh) isoforms; suppression of Dsh-1 or Dsh-3 abolished Wnt3a activation of JNK (). In addition to JNK and ERK, p38 MAPK was strongly activated by Wnt3a and the activated p38 MAPK regulated canonical Wnt-β-catenin signaling through regulation of GSK3β. Chemical inhibitors of p38 MAPK (SB203580) and expression of a dominant negative (DN)-version of p38 MAPK attenuated Wnt3a-induced accumulation of β-catenin, Lef/Tcf-sensitive gene activation, and primitive endoderm formation ().

Automatic matches of the figure's words to Homo sapiens gene names (unchecked): WNT3A, GSK3B, CTNNB1, RHOB, RHOA, CDC42, APC, SOX9
Automatic matches of the figure's words to Mus musculus gene names (unchecked): Wnt3a, Lrp5, Gsk3b, Ctnnb1, Rhob, Rhoa, Cdc42, Apc, Sox9
